Peptidoglycan recycling in Thermosynechococcus vestitus (strain NIES-2133 / IAM M-273 / BP-1)

Class: Cell wall biogenesis

Member: Anhydro-N-acetylmuramic acid kinase, gene anmK (tll2396), UniProt Q8DGC2, EC 2.7.1.170
  1,6-anhydro-N-acetyl-beta-muramate + ATP + H2O = N-acetyl-D-muramate 6-phosphate + ADP + H(+) [RHEA:24952]
  Function: Catalyzes the specific phosphorylation of 1,6-anhydro-N-acetylmuramic acid (anhMurNAc) with the simultaneous cleavage of the 1,6-anhydro ring, generating MurNAc-6-P. Is required for the utilization of anhMurNAc either imported from the medium or derived from its own cell wall murein, and thus plays a role in cell wall recycling.
  Evidence for the pathway: by sequence model
